microRNA: hsa-miR-4730
Species: Homo sapiens
Database: miRTarBase
Content: experimentally tested microRNA to target interactions; genes are those of the organism named

Weak evidence from HITS-CLIP, PMID 23313552 (1):
ZNF264

Weak evidence from HITS-CLIP, PMID 23824327 (1):
- GPR37L1 (G protein-coupled receptor 37 like 1)

Weak evidence from PAR-CLIP, PMID 20371350 (8):
- PTPRF (protein tyrosine phosphatase receptor type F)
- RAB40C (RAB40C, member RAS oncogene family)
- MICAL2 (microtubule associated monooxygenase, calponin and LIM domain containing 2)
- LY6H (lymphocyte antigen 6 family member H)
- FAM228A (family with sequence similarity 228 member A)
- RPS28 (ribosomal protein S28)
- GPRC5C (G protein-coupled receptor class C group 5 member C)
- AFG1L (AFG1 like ATPase)

Weak evidence from PAR-CLIP, PMID 23592263 (5):
ARHGAP31, MRI1, RANGAP1, SLC47A1, ZNF33A

Weak evidence from PAR-CLIP, PMID 26701625 (1):
FBXL16

Weak evidence from PAR-CLIP, PMID 27292025 (1):
BACE2
